Regulon: MetR regulon
Organism: Alcanivorax borkumensis SK2
Source: RegPrecise 3
Regulator type: Transcription factor
Regulation mode: repressor (activator)
Size: 2 genes in 2 operons
Method: comparative genomics reconstruction; positions are relative to the first gene's start codon
Biological process: Methionine biosynthesis
Effector: Homocysteine
Regulator family: LysR
Regulator locus tag: ABO_0862
Regulog: MetR - Oceanospirillales/Alteromonadales

Regulated operons:
- metE. Sites: ATGAATGCCTTTCCT at -230 (score 4.4); TTGAGAAAAATTCAT at -147 (score 4.4). Genes: metE (ABO_0861): 5-methyltetrahydropteroyltriglutamate--homocysteine methyltransferase (EC 2.1.1.14).
- metR. Sites: ATGAATTTTTCTCAA at -96 (score 4.4); AGGAAAGGCATTCAT at -13 (score 4.4). Genes: metR (ABO_0862): Homocysteine-responsive transcriptional regulator of methionine metabolism, LysR family.
